MNXR117574: TlyA (ambiguous)

Reaction: S-adenosyl-L-homocysteine (MNXM1102167) + a 2'-O-methylcytidine1409 in 16S rRNA (MNXM14024) + H(+) (MNXM1) = S-adenosyl-L-methionine (MNXM1363767) + a cytidine1409 in 16S rRNA (MNXM14030)
Mass and charge balanced.
EC numbers: 2.1.1.227 (16S rRNA (cytidine(1409)-2'-O)-methyltransferase)

The same reaction in each source database:
- MetaCyc RXN-12462: S-adenosyl-L-methionine + a cytidine1409 in 16S rRNA => S-adenosyl-L-homocysteine + a 2'-O-methylcytidine1409 in 16S rRNA + H+
- ModelSEED rxn22925 (TlyA (ambiguous); 16S rRNA (cytidine1409-2'-O)-methyltransferase; RXN-12462.c; S-adenosyl-L-methionine:16S rRNA (cytidine1409-2'-O)-methyltransferase): S-Adenosyl-L-methionine + 16S-rRNA-cytidine1409 = S-Adenosyl-homocysteine + H+ + 16S-rRNA-2-O-methylcytidine1409
